SMN1
Organism: Homo sapiens

Complexes listed under this subunit:
- SMN1 x4 [PDB; PDB:7w30]
- GEMIN2, SMN1 [PDB; PDB:2leh]
- TIM50-SMN1 complex: SMN1, TIMM50 [CORUM, Compleat; PMID 16008839]
- SMN complex (GEMIN2,5, SMN): GEMIN2, SMN1, GEMIN5 [CORUM, Compleat; PMID 17640873]
- HT_DM_Cluster86: MTHFD2, SMN1 x2, ECHDC3, MTHFD2L, FARSB, FARSA [Compleat; PMID 22036573]
- SMN complex: GEMIN2, GEMIN4, SMN1, GEMIN5, GEMIN6, GEMIN7, DDX20 [CORUM, Compleat, SIGNOR; PMID 12065586]
- SMN complex (GEMIN2, GEMIN3, GEMIN4, GEMIN5, SMN): GEMIN2, GEMIN4, SMN1, GEMIN5, DDX20 [CORUM, Compleat; PMID 11714716]
- Survival motor neuron complex: GEMIN2, GEMIN4, SMN1, GEMIN5, GEMIN6, GEMIN7, GEMIN8, DDX20, STRAP [ComplexPortal; PMID 12067652, 32485878, 14755292, 15120993; PDB:1y96]